MNXR117453: reaction in the MetaNetX namespace

Reaction: NADP(+) (MNXM5) + a ketone (MNXM736416) = an enone (MNXM737588) + NADPH (MNXM738702)
Not balanced or not checked.
Compounds:
- NADP(+) (MNXM5; chebi:58349), C21H25N7O17P3, charge -3, SMILES NC(=O)C1=CC=C[N+]([C@@H]2O[C@H](COP(=O)([O-])OP(=O)([O-])OC[C@H]3O[C@@H](N4C=NC5=C4N=CN=C5N)[C@H](OP(=O)([O-])[O-])[C@@H]3O)[C@@H](O)[C@H]2O)=C1
- a ketone (MNXM736416; metacycM:LONG-CHAIN-KETONE), C3H4O*2, charge 0, SMILES [*]CC(=O)C[*]
- an enone (MNXM737588; metacycM:Enones), C4H2O*4, charge 0, SMILES [*]CC(=O)C([*])=C([*])[*]
- NADPH (MNXM738702; chebi:57783), C21H26N7O17P3, charge -4, SMILES NC(=O)C1=CN([C@@H]2O[C@H](COP(=O)([O-])OP(=O)([O-])OC[C@H]3O[C@@H](N4C=NC5=C4N=CN=C5N)[C@H](OP(=O)([O-])[O-])[C@@H]3O)[C@@H](O)[C@H]2O)C=CC1
EC numbers: 1.3.1

The same reaction in each source database:
- MetaCyc RXN-12267: a ketone + NADP+ <= an enone + NADPH + H+
